EML3 (Homo sapiens): relations recorded in Comparative Toxicogenomics Database
This database curates links between chemicals and genes. Its gene-to-gene pairs are inferred by rule, often only because both genes are linked to the same chemical, so the cited papers may not show a direct effect.

EML3 is affected by 2,4,6-tribromophenol [PMID 31675489]; 2,4-dibromophenyl 2,4,6-tribromophenyl ether [PMID 31675489]; 3,3',5,5'-tetrabromobisphenol A [PMID 31675489]; 5-aza-2'-deoxycytidine [PMID 23300844]; CGP 52608 [PMID 28238834]; FR900359 [PMID 37730182]; N(alpha)-methyl-L-tryptophan [PMID 31054353]; benzo[a]pyrene [PMID 27901495]; bisphenol A [PMID 31675489]; caffeine [PMID 35688186]; cisplatin [PMID 23300844]; cobalt dichloride [PMID 19320972]; doxorubicin [PMID 29803840]; ivermectin [PMID 32959892]; lead(0) [PMID 19921347]; ozone [PMID 35430440]; paracetamol [PMID 21420995, 33387578]; sodium arsenite [PMID 30528433, 34032870]; valproic acid [PMID 19101580, 29154799].
EML3 is in a complex with RORA.